Complex: Ubiquitin E3 ligase (CUL3, KLHL3, WNK4)
Species: Homo sapiens
Database: CORUM
Description: CUL3 assembles with BTB proteins (e.g. KLHL3) to form Cullin-RING E3 ubiquitin ligase complexes. The CUL3-KLHL3 E3 ligase complex regulates blood pressure via its ability to interact with and ubiquitylate WNK isoforms. Immunoprecipitation studies confirmed that the wild-type WNK4 robustly bound to KLHL3, but interaction with either disease-causing WNK4 mutant tested was strikingly impaired.
Synonyms: CUL3-KLHL3-WNK4 E3 ligase complex
Functions: ubiquitin ligase complex; ubiquitin-dependent protein catabolic process; protein ubiquitination; ligase activity; cullin-RING ubiquitin ligase complex; monoatomic ion homeostasis
Disease: The CUL3-KLHL3 E3 ligase complex is mutated in Gordon hypertension syndrome (= Pseudohypoaldosteronismtype II = PHAII).
Cell line: HEK293 cells
Purification: coimmunoprecipitation
Reference: PMID 23387299

Subunits (3):
- CUL3 (cullin 3): Cullin-3
- KLHL3 (kelch like family member 3): Kelch-like protein 3
- WNK4 (WNK lysine deficient protein kinase 4): Serine/threonine-protein kinase WNK4
